Automatic matches of the figure's words to Homo sapiens gene names (unchecked): FAS, CXCL9, CXCL10, IFNG, CCL3

Caption: Cytotoxic functions of CD8 T cells: (A) Direct cytotoxicity: CD8 T cells release perforin and granzyme B through MHC-I/TCR axis in order to activate the apoptotic pathway in the target cells. Further, the interaction between FasR and FasL results in activation of caspases and eventually apoptosis (B) Indirect cytotoxicity: (a) In response to activation by antigen re-exposure and cytokine release, antigen-specific memory CD8 T cells release a wide range of cytokines and chemokines such as IFNγ, CCL3, and MCP1 that would help (b) recruit innate cells such monocytes and NK cells that in turn secrete CXCL9/10 in order to further (c) amplify the recruitment of memory CD8 T cells, activate of B cells, and DCs (not shown in the figure).
Paper: Non-cytotoxic functions of CD8 T cells: “repentance of a serial killer”. Mouhamad Al Moussawy, et al. Front Immunol. 2022;13:1001129. PMC9511018, F2
Pathway figure: Non-cytotoxic functions of CD8 T cells: “repentance of a serial killer”
